MNXR191686: reaction in the MetaNetX namespace

Reaction: 2-heptyl-4-quinolone + H2O = 1-(2-aminophenyl)decane-1,3-dione
Mass and charge balanced.
Compounds:
- 2-heptyl-4-quinolone (MNXM1112494; metacycM:CPD-12836), C16H21NO, charge 0, SMILES CCCCCCCC1=CC(=O)C2=C(C=CC=C2)N1
- H2O (WATER; mnx:WATER), H2O, charge 0, SMILES [H]O[H]
- 1-(2-aminophenyl)decane-1,3-dione (MNXM1368562; chebi:133039), C16H23NO2, charge 0, SMILES CCCCCCCC(=O)CC(=O)C1=C(N)C=CC=C1

The same reaction in each source database:
- MetaCyc RXN-17705: 1-(2-aminophenyl)decane-1,3-dione => 2-heptyl-4-quinolone + H2O
